Organism: Bacillus subtilis 168
Source: SubtiWiki

Genes in order:
1. yknW (BSU_14340): modulator of ABC transporter assembly
2. yknX (BSU_14350): ABC-type antimicrobial peptide exporter (permease)
3. yknY (BSU_14360): ABC transporter (ATP-binding protein, exporter)
4. yknZ (BSU_14370): ABC transporter (permease)

Repressed by: abrB
Sigma factor: sigW

Operon: yknW to yknZ operon
